diisodecyl phthalate
Sparus aurata, Comparative Toxicogenomics Database, MeSH C042080

Diisodecyl phthalate results in increased expression of mRNA:
- APOA1, CPT1A, CPT1B, FABP7, FADS2, LPL, PPARA, PPARD, PPARG, RXRA, SCD, SCDB, SREBF1 (PMID 25825955)
